# Ophiopogonin A
KEGG compound C17041

Properties
  Formula: C41H64O13
  Exact mass: 764.4347
  Mol weight: 764.94

Classification
  Glycosides > O-glycosides > Saponins > Steroid

Cross-references
  PubChem: 96023519
  NIKKAJI: J768.830J
